chanoclavine I aldehyde biosynthesis

Organisms with evidence: Aspergillus fumigatus, Claviceps purpurea, Trichophyton benhamiae
Source: MetaCyc
The source copy stores no step order; order and directions below are inferred from shared metabolites.

Reactions in order:
1. prenyl diphosphate + L-tryptophan => 4-(3-methylbut-2-enyl)-L-tryptophan + diphosphate (EC 2.5.1.34; TRYPTOPHAN-DIMETHYLALLYLTRANSFERASE-RXN)
   enzyme: 4-dimethylallyltryptophan synthase [Aspergillus fumigatus], encoded by fgaPT2 (AFUA_2G18040); activated by Mg2+
   enzyme: tryptophan dimethylallyltransferase [Claviceps purpurea], encoded by dmaW (P0CT20)
2. S-adenosyl-L-methionine + 4-(3-methylbut-2-enyl)-L-tryptophan => 4-(3-methylbut-2-enyl)-L-abrine + S-adenosyl-L-homocysteine + 2 H+ (EC 2.1.1.261; RXN-11386)
   enzyme: 4-dimethylallyltryptophan N-methyltransferase [Aspergillus fumigatus], encoded by fgaMT (B6D5I7)
   enzyme: dimethylallyltryptophan N-methyltransferase [Claviceps purpurea], encoded by easF (CPUR_04078)
3. 4-(3-methylbut-2-enyl)-L-abrine + H2O + 2 H+ + 2 oxidized unknown electron carrier => chanoclavine-I + CO2 + 2 reduced unknown electron carrier (RXN-11389)
   enzyme: chanoclavine-I synthase oxidoreductase [Claviceps purpurea], encoded by easE (CPUR_04079); cofactors: FAD
4. chanoclavine-I + NAD+ => chanoclavine-I aldehyde + NADH + H+ (EC 1.1.1.332; RXN-13468)
   enzyme: chanoclavine-I dehydrogenase [Claviceps purpurea], encoded by easD (CPUR_04080)
   enzyme: chanoclavine-I dehydrogenase [Arthroderma benhamiae], encoded by ARB_04646

Genes (7): fgaPT2, dmaW, fgaMT, easF, easE, easD, ARB_04646

Identifier: PWY-6493
Pathway class: Indole Alkaloid Biosynthesis; Toxin Biosynthesis
Part of: superpathway of ergotamine biosynthesis
Expected taxonomic range: Eurotiomycetidae; Clavicipitaceae
